UMP biosynthesis via de novo pathway in Buchnera aphidicola subsp. Schizaphis graminum (strain Sg)

Class: Pyrimidine metabolism

Sub-pathway: (S)-dihydroorotate from bicarbonate
Step 1 of 3: Carbamoyl phosphate synthase small chain, gene carA (BUsg_138), UniProt Q8K9Z6, EC 6.3.5.5
  hydrogencarbonate + L-glutamine + 2 ATP + H2O = carbamoyl phosphate + L-glutamate + 2 ADP + phosphate + 2 H(+) [RHEA:18633]
  L-glutamine + H2O = L-glutamate + NH4(+) [RHEA:15889]
  Evidence for the pathway: by sequence model
Step 1 of 3: Carbamoyl phosphate synthase large chain, gene carB (BUsg_137), UniProt Q8K9Z7, EC 6.3.4.16, 6.3.5.5
  hydrogencarbonate + L-glutamine + 2 ATP + H2O = carbamoyl phosphate + L-glutamate + 2 ADP + phosphate + 2 H(+) [RHEA:18633]
  hydrogencarbonate + NH4(+) + 2 ATP = carbamoyl phosphate + 2 ADP + phosphate + 2 H(+) [RHEA:18029]
  Cofactors: Mg(2+), Mn(2+)
  Function: Large subunit of the glutamine-dependent carbamoyl phosphate synthetase (CPSase). CPSase catalyzes the formation of carbamoyl phosphate from the ammonia moiety of glutamine, carbonate, and phosphate donated by ATP, constituting the first step of 2 biosynthetic pathways, one leading to arginine and/or urea and the other to pyrimidine nucleotides. The large subunit (synthetase) binds the substrates ammonia (free or transferred from glutamine from the small subunit), hydrogencarbonate and ATP and carries out an ATP-coupled ligase reaction, activating hydrogencarbonate by forming carboxy phosphate which reacts with ammonia to form carbamoyl phosphate.
  Evidence for the pathway: by sequence model
Step 2 of 3: Aspartate carbamoyltransferase catalytic subunit, gene pyrB (BUsg_357), UniProt Q8K9H9, EC 2.1.3.2
  carbamoyl phosphate + L-aspartate = N-carbamoyl-L-aspartate + phosphate + H(+) [RHEA:20013]
  Function: Catalyzes the condensation of carbamoyl phosphate and aspartate to form carbamoyl aspartate and inorganic phosphate, the committed step in the de novo pyrimidine nucleotide biosynthesis pathway.
  Evidence for the pathway: by sequence model
Step 3 of 3: Dihydroorotase, gene pyrC (BUsg_322), UniProt Q8K9L2, EC 3.5.2.3
  (S)-dihydroorotate + H2O = N-carbamoyl-L-aspartate + H(+) [RHEA:24296]
  Cofactors: Zn(2+)
  Evidence for the pathway: by sequence model

Sub-pathway: orotate from (S)-dihydroorotate (quinone route)
Step 1 of 1: Dihydroorotate dehydrogenase (quinone), gene pyrD (BUsg_350), UniProt Q8K9I5, EC 1.3.5.2
  (S)-dihydroorotate + a quinone = orotate + a quinol [RHEA:30187]
  Cofactors: FMN
  Location: Cell membrane; Peripheral membrane protein
  Evidence for the pathway: by sequence model

Sub-pathway: UMP from orotate
Step 2 of 2: Orotidine 5'-phosphate decarboxylase, gene pyrF (BUsg_260), UniProt Q8K9Q1, EC 4.1.1.23
  orotidine 5'-phosphate + H(+) = UMP + CO2 [RHEA:11596]
  Function: Catalyzes the decarboxylation of orotidine 5'-monophosphate (OMP) to uridine 5'-monophosphate (UMP).
  Evidence for the pathway: by sequence model
